Reaction: hydrogencarbonate + L-threonine + ATP = diphosphate + L-threonylcarbamoyladenylate + H2O
Mass and charge balanced.
Compounds:
- hydrogencarbonate (MNXM1094693; chebi:17544), CHO3, charge -1, SMILES [H]OC(=O)[O-]
- L-threonine (MNXM142; chebi:57926), C4H9NO3, charge 0, SMILES C[C@@H](O)[C@H]([NH3+])C(=O)[O-]
- ATP (MNXM3; chebi:30616), C10H12N5O13P3, charge -4, SMILES NC1=NC=NC2=C1N=CN2[C@@H]1O[C@H](COP(=O)([O-])OP(=O)([O-])OP(=O)([O-])[O-])[C@@H](O)[C@H]1O
- diphosphate (MNXM11; chebi:33019), HO7P2, charge -3, SMILES [H]OP(=O)([O-])OP(=O)([O-])[O-]
- L-threonylcarbamoyladenylate (MNXM145767; chebi:73682), C15H19N6O11P, charge -2, SMILES C[C@@H](O)[C@H](NC(=O)OP(=O)([O-])OC[C@H]1O[C@@H](N2C=NC3=C2N=CN=C3N)[C@H](O)[C@@H]1O)C(=O)[O-]
- H2O (WATER; mnx:WATER), H2O, charge 0, SMILES [H]O[H]

The same reaction in each source database:
- KEGG: L-Threonine + ATP + HCO3- + H+ <=> L-Threonylcarbamoyladenylate + Diphosphate + H2O
- MetaCyc: L-threonine + hydrogen carbonate + ATP <=> (L-threonylcarbamoyl)adenylate + diphosphate + H2O
- Rhea: L-threonine + hydrogencarbonate + ATP = L-threonylcarbamoyladenylate + diphosphate + H2O
- ModelSEED: ATP + L-Threonine + H2CO3 = H2O + PPi + H+ + L-Threonylcarbamoyladenylate

Names: ATP:L-threonyl,bicarbonate adenylyltransferase; L-threonylcarbamoyladenylate synthase
EC numbers: 2.7.7.87 (L-threonylcarbamoyladenylate synthase)
Source identifiers: KEGG R10463, MetaCyc RXN-14569, Rhea 36407, ModelSEED rxn40257
MetaNetX MNXR113802
